sbno2a (ZFIN:ZDB-GENE-100629-3)
GO-CAM causal activity model. Organism: Danio rerio.

Annotated activities:
- sbno2a acts causally upstream of or within brain morphogenesis [PMID 21937870]